Pathway figure: Metabolic pathways associated with RsaE regulations
Paper: The conserved regulatory RNA RsaE down-regulates the arginine degradation pathway in Staphylococcus aureus. Tatiana Rochat, et al. Nucleic Acids Res. 2018 Sep 28;46(17):8803-8816. PMC6158497, F7
Candidate Homo sapiens genes, from OCR of the figure and alias matching: ATM, FH, DHX9, AMT, ATP8A2, ASPA, NOS1, NOS2, NOS3

Caption: Metabolic pathways associated with RsaE regulations. RsaE downregulates mRNAs (blue arrows) associated with the glycine cleavage system, the TCA cycle, the urea cycle and amino acid metabolisms. Histograms next to relevant gene names represent transcriptional change values from Table (red boxes correspond to genes up-regulated in ΔrsaE/WT experiments, green boxes to genes down-regulated upon rsaE induction, and grey boxes to genes not significantly regulated). Some RsaE direct interactions on mRNAs are supported by in vitro evidences; histograms with purple boxes correspond to values from Table (Hybrid-trap-seq data). Purple dots indicate CcpA-regulated genes.
